Blm (MGI:MGI:1328362)
GO-CAM causal activity model. Organism: Mus musculus.

Annotated activities:
- Blm has 3'-5' DNA helicase activity [direct assay: PMID 9840919]
- Blm acts causally upstream of or within chromosome organization (occurs in blood; occurs in reticulocyte) [mutant phenotype: PMID 15450411]
- Blm acts causally upstream of or within positive regulation of alpha-beta T cell proliferation [mutant phenotype: PMID 17210642]
- Blm acts causally upstream of or within alpha-beta T cell differentiation (occurs in thymus; results in acquisition of features of DN4 thymocyte) [mutant phenotype: PMID 17210642]
- Blm acts causally upstream of or within regulation of binding [direct assay: PMID 15364958]
- Blm acts causally upstream of or within positive regulation of double-strand break repair via homologous recombination [genetic interaction: PMID 25520194]
- Blm acts causally upstream of or within negative regulation of mitotic recombination [mutant phenotype: PMID 11101838, PMID 16914751, PMID 17210642, PMID 9808625]
- Blm acts causally upstream of or within replication-born double-strand break repair via sister chromatid exchange [mutant phenotype: PMID 25597246]
- Blm acts causally upstream of or within chromosome organization (occurs in fibroblast) [mutant phenotype: PMID 9808625]
- Blm acts causally upstream of or within telomere maintenance (occurs in spleen; occurs in cell) [genetic interaction: PMID 15367665]
- Blm acts causally upstream of or within DNA repair [direct assay: PMID 15364958]
- Blm acts causally upstream of or within negative regulation of thymocyte apoptotic process [mutant phenotype: PMID 11046052]
- Blm acts causally upstream of or within cellular response to xenobiotic stimulus (input mitomycin C) [genetic interaction: PMID 25520194]
- Blm has protein binding; input Trp53bp1 [physical interaction: PMID 15364958]
- Blm has protein binding; input Chek1 [physical interaction: PMID 15364958]
Other statements:
- Blm (located in cytoplasm (part of animal zygote)) [direct assay: PMID 17982445]
- Blm (located in male germ cell nucleus (part of spermatocyte)) [direct assay: PMID 17696610]
- Blm (located in pronucleus (part of animal zygote)) [direct assay: PMID 17982445]
- Blm (located in replication fork) [direct assay: PMID 15364958]
- telomere maintenance (occurs in spleen) [genetic interaction: PMID 15367665]